naringenin chalcone
Homo sapiens, Comparative Toxicogenomics Database, MeSH C027329

Interactions in context:
- UGT1A1 protein results in increased glucuronidation of naringenin chalcone (PMID 14557274)
- UGT1A10 protein results in increased glucuronidation of naringenin chalcone (PMID 14557274)
- UGT1A7 protein results in increased glucuronidation of naringenin chalcone (PMID 14557274)
- UGT1A8 protein results in increased glucuronidation of naringenin chalcone (PMID 14557274)
- UGT1A9 protein results in increased glucuronidation of naringenin chalcone (PMID 14557274)
